A biochemical reaction

Equation:
9beta-Pimara-7,15-diene + [Reduced NADPH---hemoprotein reductase] + Oxygen <=> 9beta-Pimara-7,15-diene-3beta-ol + [Oxidized NADPH---hemoprotein reductase] + H2O

Compounds:
  H2O (C00001, H2O)
  Oxygen (C00007, O2)
  [Reduced NADPH---hemoprotein reductase] (C03024)
  [Oxidized NADPH---hemoprotein reductase] (C03161)
  9beta-Pimara-7,15-diene (C18225, C20H32)
  9beta-Pimara-7,15-diene-3beta-ol (C21825, C20H32O)

Substrate-product pairs:
  9beta-Pimara-7,15-diene / 9beta-Pimara-7,15-diene-3beta-ol (RC01218)

Pathways:
  Diterpenoid biosynthesis (map00904)
  Biosynthesis of secondary metabolites (map01110)

This reaction is 9beta-pimara7,15-diene,[reduced NADPH---hemoprotein reductase]:oxygen oxidoreductase (9beta-pimara-7,15-diene-3beta-ol forming).
KEGG reaction R11980

Enzymes:
  syn-pimaradiene 3-monooxygenase (EC 1.14.14.68)

Orthologs:
  ent-sandaracopimaradiene 3-hydroxylase / syn-pimaradiene 3-monooxygenase (CYP701A8, K21719)

Cross-references:
  RHEA: 55475
